propanoate(in) + estrone 3-sulfate(out) = propanoate(out) + estrone 3-sulfate(in)
Rhea reaction RHEA:72555

Left side:
- propanoate [propionate] (inside): CHEBI:17272; formula C3H5O2, charge -1; SMILES CCC(=O)[O-]
- estrone 3-sulfate [estrone 3-sulfate(1−)] (outside): CHEBI:60050; formula C18H21O5S, charge -1; SMILES C[C@]12CC[C@@H]3c4ccc(OS(=O)(=O)[O-])cc4CC[C@H]3[C@@H]1CCC2=O
Right side:
- propanoate [propionate] (outside): CHEBI:17272; formula C3H5O2, charge -1; SMILES CCC(=O)[O-]
- estrone 3-sulfate [estrone 3-sulfate(1−)] (inside): CHEBI:60050; formula C18H21O5S, charge -1; SMILES C[C@]12CC[C@@H]3c4ccc(OS(=O)(=O)[O-])cc4CC[C@H]3[C@@H]1CCC2=O
Reaction SMILES (left to right): CCC(=O)[O-].[H][C@@]12CCC3=C(C=CC(OS(=O)(=O)[O-])=C3)[C@@]1([H])CC[C@]1(C)C(=O)CC[C@@]21[H]>>CCC(=O)[O-].[H][C@@]12CCC3=C(C=CC(OS(=O)(=O)[O-])=C3)[C@@]1([H])CC[C@]1(C)C(=O)CC[C@@]21[H]
Status: approved, transport across a membrane, chemically balanced.

Enzymes curated in Swiss-Prot (2 proteins, 2 organisms):
- Homo sapiens (Human): SLC22A9, Organic anion transporter 7 (Q8IVM8; experimental; PMID:17393504, PMID:28945155)
- Bos taurus (Bovine): SLC22A9, Organic anion transporter 7 (Q2KIV1; by similarity)

Literature: PMID:17393504
